Pathway figure: Metabolic pathways for PHB and acetyl-CoA production
Paper: Comparison of Glucose, Acetate and Ethanol as Carbon Resource for Production of Poly(3-Hydroxybutyrate) and Other Acetyl-CoA Derivatives. Shenmei Sun, et al. Front Bioeng Biotechnol. 2020;8:833. PMC7396591, F1
Possible Homo sapiens genes, matched automatically to the figure's text: DLAT, DLD, PDHA1, PDHA2, PDHB, PDHX, PTCRA, WDTC1, MFAP1

Caption: Metabolic pathways for PHB and acetyl-CoA production. (A) PHB biosynthetic pathway from acetyl-CoA. PhaA, 3-ketothiolase; PhaB, acetoacetyl-CoA reductase; PhaC1, PHA synthase. (B) Different metabolic routes for acetyl-CoA production from glucose, acetate or ethanol. The solid lines represent single step, and dotted line represent multiple steps. The enzymes involved are as follows: PDH, pyruvate dehydrogenase; AckA, acetate kinase; PTA, phsphotransacetylase; ACS, AMP-forming acetyl-CoA synthetase; AdhE, bifunctional acetyl-CoA reductase; ExaA, quinoprotein ethanol dehydrogenase; ExaB, cytochrome c550; ExaC, NAD+-dependent acetaldehyde dehydrogenase.
